A KEGG ortholog group

Diseases:
  Distal arthrogryposis (H00811)

Functional classification:
  KEGG Orthology (KO) > Brite Hierarchies > Protein families: metabolism > Peptidases and inhibitors
  Peptidases and inhibitors > Metallo peptidases > Family M12: astacin/adamalysin family

The ortholog described above: a disintegrin and metalloproteinase with thrombospondin motifs 15
KEGG ortholog K08629
Symbol: ADAMTS15
EC: 3.4.24.-

Genes in model organisms:
  Homo sapiens (human): ADAMTS15
  Mus musculus (house mouse): Adamts15
  Rattus norvegicus (rat): Adamts15
  Danio rerio (zebrafish): adamts15b, adamts15a

References:
  Jones GC and Riley GP. ADAMTS proteinases: a multi-domain, multi-functional family with roles in extracellular matrix turnover and arthritis. Arthritis Res Ther 7:160-9 (2005) doi:10.1186/ar1783
  Cal S et al. Cloning, expression analysis, and structural characterization of seven novel human ADAMTSs, a family of metalloproteinases with disintegrin and thrombospondin-1 domains. Gene 283:49-62 (2002) doi:10.1016/s0378-1119(01)00861-7
